Caption: Schematic diagram of the dynamic gain modulating system for the OECT‐based inverter. a) The inverter undergoes self‐checking via the modulation system to determine V m. First, gate switches 1 and 2 are turned to the self‐check path to determine V m. Then, a DAC precisely adjusts V IN to V m and switches to the physiological signal detection pathway for high‐voltage gain sensing. b) Demonstration of the obtained EOG signals with and without the dynamic gain modulation
Paper: Dynamic Modulation of OECT‐Based Inverters for In Situ Electrophysiological Monitoring. Guohong Hu, et al. Adv Sci (Weinh). 2026 Jan;13(5). PMC12850065, F1
Pathway figure: Dynamic gain modulating system for the OECT‐based inverter
